Candidate Homo sapiens genes, from OCR of the figure and alias matching: CXCL10, CXCL8, IFNB1, CXCL14, PPBP, PF4, CXCL1, CXCL13, IFNA21, CXCL9, CXCL2, IFNW1, IFNA6, IFNA2, IFNA17, IFNA16, IFNK, IFNA14, IFNA13, IFNA10, IFNA8, TRIM25, USP15, CXCL12, CXCL5, CXCL11, IFNA7, IFNA4, IFNA5, CXCL6, IFNA1, CXCL3

Caption: USP15-mediated type 1 IFN response is a common pathway regulating infection and autoimmune neuroinflammation. Deubiquitinating enzyme USP15 stabilizes E3 ubiquitin ligase TRIM25 by removal of ubiquitin (Ub). USP15 expression by peripheral and CNS resident cells is linked to immune regulatory functions of USP15 during acute neuroinflammation in experimental cerebral malaria and autoimmune encephalomyelitis. USP15-TRIM25 interaction controls the type 1 IFN response to exacerbate lethality in microbial and autoimmune CNS diseases characterized by BBB dysfunction and immune cell recruitment into the CNS.
Paper: Finding the ‘ubiquitous’ threads in infection and autoimmune neuroinflammation. Sophia Bardehle, et al. Nat Immunol. 2016 Dec 16;18(1):7-8. PMC5558445, F1
Pathway figure: USP15-mediated type 1 IFN response is a common pathway regulating infection and autoimmune neuroinflammation
